Organism: Drosophila melanogaster

Steps, following the curated links (steps without a link are placed after those that make their inputs):

Reaction 1: Binding
Reaction: Rel68 dimer(Relish) [nucleus] + Antimicrobial peptide gene [chromatin] -> Relish:Antimicrobial peptide gene [nucleus]
Where:
  Rel68 dimer(Relish) = complex of Rel68, Rel68
  Antimicrobial peptide gene = complex of NF-kappaB binding sequence (IGS_0000010) (DNA), coding region (IGS_0000077) (DNA)
  Relish:Antimicrobial peptide gene = complex of Antimicrobial peptide gene, Rel68 dimer(Relish)
References, PMID: 15252032, 12495727
Leads to: step 2

Reaction 2: Transcription
Template: coding region (IGS_0000077) (DNA) [chromatin]
Product: mRNA (IGS_0000040) [nucleus]
References, PMID: 12495727

Reaction 3: Translation
Template: mRNA (IGS_0000040)
Product: antimicrobial protein
Takes place in: cytosol
Where:
  antimicrobial protein: any of IMR_0001823, IMR_0001819
References, PMID: 12495727

Participating genes (1): Rel
Homo sapiens genes: IGS_0000010, IGS_0000040, IGS_0000077, IMR_0001819, IMR_0001823

Name of the pathway: Expression of antimicrobial peptide by Relish ( Drosophila IMD pathway )
INOH (Pathway Commons 12) MI0022275

References, PMID: 12495727, 14698226